# DSPP
Organism: Homo sapiens
Protein name: Dentin sialophosphoprotein

Receptors in cell-cell communication lists:
ITGAV+ITGB1: listed by CellChatDB (via LIANA), CellChatDB v2, LIANA consensus, OmniPath ligrecextra; DSPP signalling; ecm-receptor; KEGG: hsa04512
ITGAV+ITGB6: listed by CellChatDB (via LIANA), CellChatDB v2, LIANA consensus, OmniPath ligrecextra; DSPP signalling; ecm-receptor; KEGG: hsa04512
ITGB1 (Integrin beta-1): listed by CellTalkDB, LRdb, NicheNet v2, OmniPath ligrecextra; PMID 32196115
ITGB6 (Integrin beta-6): listed by ConnectomeDB2025, NicheNet v2, connectomeDB2020; secreted ligand; inferred from the human pair; PMID 27430624
ITGAV (Integrin alpha-V): listed by NicheNet v2